Left side:
- N-(11Z-eicosenoyl)-sphing-4-enine [N-(11Z)-icosenoylsphingosine]: CHEBI:85284; formula C38H73NO3, charge 0; SMILES CCCCCCCC/C=C\CCCCCCCCCC(=O)N[C@@H](CO)[C@H](O)/C=C/CCCCCCCCCCCCC
- H2O [water]: CHEBI:15377; formula H2O, charge 0; SMILES O
Right side:
- (11Z)-eicosenoate [gondoate]: CHEBI:32426; formula C20H37O2, charge -1; SMILES CCCCCCCC/C=C\CCCCCCCCCC(=O)[O-]
- sphing-4-enine [sphingosine(1+)]: CHEBI:57756; formula C18H38NO2, charge 1; SMILES CCCCCCCCCCCCC/C=C/[C@@H](O)[C@@H]([NH3+])CO
Reaction SMILES (left to right): CCCCCCCC/C=C\CCCCCCCCCC(=O)N[C@@H](CO)[C@H](O)/C=C/CCCCCCCCCCCCC.[H]O[H]>>CCCCCCCC/C=C\CCCCCCCCCC(=O)[O-].CCCCCCCCCCCCC/C=C/[C@@H](O)[C@@H]([NH3+])CO
Status: approved, chemically balanced.

Enzymes curated in Swiss-Prot (2 proteins, 2 organisms):
- Homo sapiens (Human): ACER3, Alkaline ceramidase 3 (Q9NUN7; physiological direction left-to-right; experimental; PMID:20068046)
- Mus musculus (Mouse): Acer3, Alkaline ceramidase 3 (Q9D099; physiological direction left-to-right; by similarity)

Literature: PMID:20068046

These participants make up RHEA:45356: N-(11Z-eicosenoyl)-sphing-4-enine + H2O = (11Z)-eicosenoate + sphing-4-enine
Gene Ontology function: GO:0017040 N-acylsphingosine amidohydrolase activity
Specific form of: an N-acylsphing-4-enine + H2O = sphing-4-enine + a fatty acid (RHEA:20856)
